3'-phosphoadenylyl-sulfate:7-methylthioheptyl-desulfoglucosinolate sulfotransferase
KEGG reaction R11887

## Equation
3'-Phosphoadenylyl sulfate + 7-Methylthioheptyl-desulfoglucosinolate <=> Adenosine 3',5'-bisphosphate + 7-Methylthioheptyl glucosinolate

## Compounds
* 3'-Phosphoadenylyl sulfate (C00053, C10H15N5O13P2S)
* Adenosine 3',5'-bisphosphate (C00054, C10H15N5O10P2)
* 7-Methylthioheptyl glucosinolate (C17252, C15H29NO9S3)
* 7-Methylthioheptyl-desulfoglucosinolate (C21650, C15H29NO6S2)

## Substrate-product pairs
* 3'-Phosphoadenylyl sulfate / Adenosine 3',5'-bisphosphate (RC00007)
* 7-Methylthioheptyl glucosinolate / 7-Methylthioheptyl-desulfoglucosinolate (RC00883)

## Pathways
* Glucosinolate biosynthesis (map00966)

## Enzymes
* aliphatic desulfoglucosinolate sulfotransferase (EC 2.8.2.38)

## Orthologs
* aliphatic desulfoglucosinolate sulfotransferase (ST5B_C, SOT18_17, K22321): Arabidopsis SOT17, SOT18
